MNXR199380: reaction in the MetaNetX namespace

Reaction: PMF [side 1] + S-(1-hydroxy-3-methylhexan-3-yl)-L-cysteinylglycine [side 1] = PMF [side 2] + S-(1-hydroxy-3-methylhexan-3-yl)-L-cysteinylglycine [side 2]
Mass and charge balanced. Transport between compartments.

The same reaction in each source database:
- MetaCyc RXN-22550: S-(6-hydroxy-4-methylhexan-4-yl)-L-cysteinylglycine [outside] + H+ [outside] => S-(6-hydroxy-4-methylhexan-4-yl)-L-cysteinylglycine [inside] + H+ [inside]
